Fenamidone: biotransformation pathway (enviPath, EAWAG-SOIL)

Under aerobic condition, fenamidone is moderately to rapidly degraded in soil, with a half-life between 1 and 21 days. The first major product RPA 412708 is moderately to slowly degraded with a half-life between 19 to 500 days to the second major product RPA 412636. Slow to no degradation of RPA 412636 was observed with half-lives mostly over 1000 days. The minor compounds RPA 411639 and RPA 413255 were degraded moderately to slowly with a half-life between 50 to 150 days. On the other hand, the metabolite BCS-CV62706 was degraded fast with a half-life shorter than a day. Fenamidone degradation in aerobic soil is underlined by the formation of non-extractable residues and carbon dioxide. Fenamidone is mineralized to a small extent.